# dihydroneopterin aldolase (Dihydroneopterin aldolase, folB, UniProt P0AC16)

Organism: Escherichia coli K-12
EC: 4.1.2.25
Copies in the complex: 8

## Reactions catalysed
7,8-Dihydroneopterin => Glycolaldehyde + 6-hydroxymethyl-7,8-dihydropterin

## Function
Involved in dihydroneopterin aldolase activity. Catalyzes the conversion of 7,8-dihydroneopterin to 6- hydroxymethyl-7,8-dihydropterin. Can use L-threo-dihydroneopterin and D-erythro-dihydroneopterin as substrates for the formation of 6-hydroxymethyldihydropterin, but it can also catalyze the epimerization of carbon 2' of dihydroneopterin and dihydromonapterin at appreciable velocity.